RHEA:28206: 2'-deoxyuridine + ATP = dUMP + ADP + H(+)

Left side:
- 2'-deoxyuridine: CHEBI:16450; formula C9H12N2O5, charge 0; SMILES O=c1ccn([C@H]2C[C@H](O)[C@@H](CO)O2)c(=O)[nH]1
- ATP [ATP(4−)]: CHEBI:30616; formula C10H12N5O13P3, charge -4; SMILES Nc1ncnc2c1ncn2[C@@H]1O[C@H](COP(=O)([O-])OP(=O)([O-])OP(=O)([O-])[O-])[C@@H](O)[C@H]1O
Right side:
- dUMP [dUMP(2−)]: CHEBI:246422; formula C9H11N2O8P, charge -2; SMILES O=c1ccn([C@H]2C[C@H](O)[C@@H](COP(=O)([O-])[O-])O2)c(=O)[nH]1
- ADP [ADP(3−)]: CHEBI:456216; formula C10H12N5O10P2, charge -3; SMILES Nc1ncnc2c1ncn2[C@@H]1O[C@H](COP(=O)([O-])OP(=O)([O-])[O-])[C@@H](O)[C@H]1O
- H(+) [hydron]: CHEBI:15378; formula H, charge 1; SMILES [H+]
Reaction SMILES (left to right): O=C1C=CN([C@H]2C[C@H](O)[C@@H](CO)O2)C(=O)N1.NC1=NC=NC2=C1N=CN2[C@@H]1O[C@H](COP(=O)([O-])OP(=O)([O-])OP(=O)([O-])[O-])[C@@H](O)[C@H]1O>>O=C1C=CN([C@H]2C[C@H](O)[C@@H](COP(=O)([O-])[O-])O2)C(=O)N1.NC1=NC=NC2=C1N=CN2[C@@H]1O[C@H](COP(=O)([O-])OP(=O)([O-])[O-])[C@@H](O)[C@H]1O.[H+]
Status: approved, chemically balanced.
Gene Ontology function: GO:0019136 deoxynucleoside kinase activity
Cross-references: EcoCyc DURIDKI-RXN; MetaCyc DURIDKI-RXN; KEGG R02099
Specific form of: a 2'-deoxyribonucleoside + ATP = a 2'-deoxyribonucleoside 5'-phosphate + ADP + H(+) (RHEA:12140)

Enzymes curated in Swiss-Prot (3 proteins, 3 organisms):
- Mus musculus (Mouse): Tk2, Thymidine kinase 2, mitochondrial (Q9R088; physiological direction left-to-right; experimental; PMID:11023833)
- Homo sapiens (Human): TK2, Thymidine kinase 2, mitochondrial (O00142; physiological direction left-to-right; curator inference; PMID:9989599)
- Macaca fascicularis (Crab-eating macaque) (Cynomolgus monkey): TK2, Thymidine kinase 2, mitochondrial (Q9N0C5; physiological direction left-to-right; by similarity)

Literature: PMID:9461577, PMID:10692477
